Phenylthiourea
Mus musculus, Comparative Toxicogenomics Database, MeSH D010670

Phenylthiourea results in increased phosphorylation of protein:
- Mapk1, Mapk3 (PMID 26051519)

Phenylthiourea results in increased expression of protein:
- Mitf (PMID 26051519)

Effects on cell and tissue processes:
- Phenylthiourea results in increased positive regulation of cytosolic calcium ion concentration, in Olfactory Pathways, Ganglia, Sensory, Neurons (PMID 29347925)
- Copper Sulfate inhibits the reaction [Phenylthiourea results in decreased positive regulation of melanin biosynthetic process], in Melanocytes, Cell Line, Tumor (PMID 25337692)
- Phenylthiourea results in decreased positive regulation of melanin biosynthetic process, in Melanocytes, Cell Line, Tumor (PMID 25337692)
- Phenylthiourea results in decreased positive regulation of melanin biosynthetic process, in Melanocytes, Cells, Cultured (PMID 26051519)
- Phenylthiourea results in increased positive regulation of sensory perception of bitter taste (PMID 29347925)
